IL22RA2: pathway-derived functional interactions
Reactome functional interaction network. Organism: Homo sapiens.

IL22RA2 inhibits (-) [inhibition] IL22RA1, JAK1.
IL22RA2 is functionally linked, without direction, to [same complex, same reaction, shared input] IL22.